Reaction: (GlcNAc)6 (Man)3 (Asn)1 (MNXM1092268) + UDP (MNXM1102128) = UDP-N-acetyl-alpha-D-glucosamine (MNXM1104529) + ((N-acetyl-D-glucosaminyl)5-(alpha-D-mannosyl)2-beta-D-mannosyl-diacetylchitobiosyl)-L-asparagine (protein) (MNXM13407)
Not balanced or not checked.
Compounds:
- (GlcNAc)6 (Man)3 (Asn)1 (MNXM1092268; biggM:M01869)
- UDP (MNXM1102128; chebi:58223), C9H11N2O12P2, charge -3, SMILES O=C1C=CN([C@@H]2O[C@H](COP(=O)([O-])OP(=O)([O-])[O-])[C@@H](O)[C@H]2O)C(=O)N1
- UDP-N-acetyl-alpha-D-glucosamine (MNXM1104529; chebi:57705), C17H25N3O17P2, charge -2, SMILES CC(=O)N[C@H]1[C@@H](OP(=O)([O-])OP(=O)([O-])OC[C@H]2O[C@@H](N3C=CC(=O)NC3=O)[C@H](O)[C@@H]2O)O[C@H](CO)[C@@H](O)[C@@H]1O
- ((N-acetyl-D-glucosaminyl)5-(alpha-D-mannosyl)2-beta-D-mannosyl-diacetylchitobiosyl)-L-asparagine (protein) (MNXM13407; biggM:n5m2masn)

The same reaction in each source database:
- BiGG: H+ + UDP C9H11N2O12P2 + (GlcNAc)6 (Man)3 (Asn)1 = ((N-acetyl-D-glucosaminyl)5-(alpha-D-mannosyl)2-beta-D-mannosyl-diacetylchitobiosyl)-L-asparagine (protein) + UDP-N-acetyl-D-glucosamine

Names: HMR 7328

Source identifiers: BiGG HMR_7328
MetaNetX MNXR158849
